Possible Homo sapiens genes, matched automatically to the figure's text: VEGFC, FOS, CCND1, EGR1

Caption: The schematic diagram demonstrates the proliferation and apoptosis pathways including the upstream and downstream cascades activated by VEGFC in the GC-1 cells. VEGFC/VEGFR3 signaling plays a dual role of the fate determinations of GC-1 cells by activating PI3K-AKT/MAPK/Egr1/c-Fos/Cyclin D1 pathway in stimulating proliferation and BCL-2/CASPASE3/9 pathway in regulating apoptosis. “⋌” indicates “down-regulate or inactivation”, “↑” indicates “up-regulate or activation” and “P” indicates “phosphorylate”.
Paper: VEGFC/VEGFR3 Signaling Regulates Mouse Spermatogonial Cell Proliferation via the Activation of AKT/MAPK and Cyclin D1 Pathway and Mediates the Apoptosis by affecting Caspase 3/9 and Bcl-2. Liangyu Zhao, et al. Cell Cycle. 2018;17(2):225-239. PMC5884123, F8
Pathway figure: Schematic diagram demonstrates the proliferation and apoptosis pathways including the upstream and downstream cascades activated by VEGFC in the GC-1 cells
